Coenzyme A biosynthesis in Staphylothermus marinus (strain ATCC 43588 / DSM 3639 / JCM 9404 / F1)

Class: Cofactor biosynthesis

Member: GTP-dependent dephospho-CoA kinase, gene Smar_0835, UniProt A3DMS6, EC 2.7.1.237
  3'-dephospho-CoA + GTP = GDP + CoA + H(+) [RHEA:61156]
  Evidence for the pathway: by sequence model
Member: 3-methyl-2-oxobutanoate hydroxymethyltransferase, gene panB (Smar_1381), UniProt A3DPB2, EC 2.1.2.11
  (6R)-5,10-methylene-5,6,7,8-tetrahydrofolate + 3-methyl-2-oxobutanoate + H2O = 2-dehydropantoate + (6S)-5,6,7,8-tetrahydrofolate [RHEA:11824]
  Cofactors: Mg(2+)
  Location: Cytoplasm
  Function: Catalyzes the reversible reaction in which hydroxymethyl group from 5,10-methylenetetrahydrofolate is transferred onto alpha-ketoisovalerate to form ketopantoate.
  Evidence for the pathway: by sequence model
